# [Leu8,des-Arg9]bradykinin
Type: peptide

Targets:
- B1 receptor [Bdkrb1] (agonist, partial agonist; pEC50 7.3; mouse; PMID 9276157)
- B1 receptor [Bdkrb1] (antagonist; pKi 7.4-7.7; rat; PMID 10422787)
- B1 receptor [BDKRB1] (antagonist; pKi 5.8-7.2; human; PMID 9111052, 8063797, 10422787, 9313952, 9203620)
- B1 receptor [Bdkrb1] (antagonist; pKi 8.4; mouse; PMID 8856107)
- B1 receptor [Bdkrb1] (antagonist; pA2 6.9; mouse; PMID 8834490)